Text mining of the figure suggests these Homo sapiens genes: SUFU, GLI1, GLI3, GLI2, SHH, PTCH1, SNAI3, SMO

Caption: Schematic illustration of the main hedgehog (Hh) pathway components. The Hh pathway is activated when Sonic Hh ligand binds to the Patched 1 (PTCH1) membrane receptor, thereby relieving the inhibitory effect of PTCH1 on Smoothened (SMO). Activated SMO is released into the cytoplasm and accumulates in the primary cilium, which, in turn, facilitates the dissociation of the glioma-associated oncogene (GLI) transcription factors from suppressor of fused (SUFU). The GLI transcription activators translocate to the nucleus, where they promote the transcription of Hh target genes, including GLI1, PTCH1, snail family transcriptional repressor 1 (SNAIL), snail family transcriptional repressor 3 (SNAI3), and cyclin D1.
Paper: Patched 1 Expression Correlates with Biochemical Relapse in High-Risk Prostate Cancer Patients. Annelies Gonnissen, et al. Am J Pathol. 2018 Mar;188(3):795-804. PMC5840486, Figure 1
Pathway figure: Schematic illustration of the main hedgehog (Hh) pathway components
